CDC5L complex

Organism: Homo sapiens

Subunits:
Pre-mRNA-splicing factor SPF27 (BCAS2, UniProt O75934). Component of the PRP19-CDC5L complex that forms an integral part of the spliceosome and is required for activating pre-mRNA splicing. May have a scaffolding role in the spliceosome assembly as it contacts all other components of the core complex. The PRP19-CDC5L complex may also play a role in the response to DNA damage (DDR).
Basic leucine zipper and W2 domain-containing protein 1 (BZW1, UniProt Q7L1Q6). Enhances histone H4 gene transcription but does not seem to bind DNA directly.
Cell division cycle 5-like protein (CDC5L, UniProt Q99459). DNA-binding protein involved in cell cycle control. May act as a transcription activator. Component of the PRP19-CDC5L complex that forms an integral part of the spliceosome and is required for activating pre-mRNA splicing. The PRP19-CDC5L complex may also play a role in the response to DNA damage (DDR).
Spliceosome-associated protein CWC15 homolog (CWC15, UniProt Q9P013). Component of the PRP19-CDC5L complex that forms an integral part of the spliceosome and is required for activating pre-mRNA splicing.
Cytoplasmic dynein 1 heavy chain 1 (DYNC1H1, UniProt Q14204). Cytoplasmic dynein 1 acts as a motor for the intracellular retrograde motility of vesicles and organelles along microtubules. Dynein has ATPase activity; the force-producing power stroke is thought to occur on release of ADP.
Translational activator GCN1 (GCN1L1, UniProt Q92616). Acts as a translation activator that mediates translational control and perform an EF3-related function on the ribosome by regulating GCN2 protein kinase (EIF2AK1-4) activity.
Heat shock cognate 71 kDa protein (HSPA8, UniProt P11142). Acts as a repressor of transcriptional activation. Inhibits the transcriptional coactivator activity of CITED1 on Smad-mediated transcription. Chaperone. Component of the PRP19-CDC5L complex that forms an integral part of the spliceosome and is required for activating pre-mRNA splicing. May have a scaffolding role in the spliceosome assembly as it contacts all other components of the core complex. Binds bacterial lipopolysaccharide (LPS) et mediates LPS-induced inflammatory response, including TNF secretion by monocytes. Participates in the ER-associated degradation (ERAD) quality control pathway in conjunction with J domain-containing co-chaperones and the E3 ligase CHIP.
Interleukin enhancer-binding factor 2 (ILF2, UniProt Q12905). Appears to function predominantly as a heterodimeric complex with ILF3. This complex may regulate transcription of the IL2 gene during T-cell activation. It can also promote the formation of stable DNA-dependent protein kinase holoenzyme complexes on DNA. Essential for the efficient reshuttling of ILF3 (isoform 1 and isoform 2) into the nucleus.
Pleiotropic regulator 1 (PLRG1, UniProt O43660). Component of the PRP19-CDC5L complex that forms an integral part of the spliceosome and is required for activating pre-mRNA splicing.
Protein phosphatase 1D (PPM1D, UniProt O15297), EC 3.1.3.16. Required for the relief of p53-dependent checkpoint mediated cell cycle arrest. Binds to and dephosphorylates 'Ser-15' of TP53 and 'Ser-345' of CHEK1 which contributes to the functional inactivation of these proteins.
Serine/threonine-protein phosphatase PP1-alpha catalytic subunit (PPP1CA, UniProt P62136), EC 3.1.3.16. Protein phosphatase that associates with over 200 regulatory proteins to form highly specific holoenzymes which dephosphorylate hundreds of biological targets. Protein phosphatase 1 (PP1) is essential for cell division, and participates in the regulation of glycogen metabolism, muscle contractility and protein synthesis. Involved in regulation of ionic conductances and long-term synaptic plasticity. May play an important role in dephosphorylating substrates such as the postsynaptic density-associated Ca(2+)/calmodulin dependent protein kinase II. Component of the PTW/PP1 phosphatase complex, which plays a role in the control of chromatin structure and cell cycle progression during the transition from mitosis into interphase. Regulates NEK2 function in terms of kinase activity and centrosome number and splitting, both in the presence and absence of radiation-induced DNA damage. Regulator of neural tube and optic fissure closure, and enteric neural crest cell (ENCCs) migration during development.
DNA-dependent protein kinase catalytic subunit (PRKDC, UniProt P78527), EC 2.7.11.1. Serine/threonine-protein kinase that acts as a molecular sensor for DNA damage. Involved in DNA nonhomologous end joining (NHEJ) required for double-strand break (DSB) repair and V(D)J recombination. Must be bound to DNA to express its catalytic properties. Promotes processing of hairpin DNA structures in V(D)J recombination by activation of the hairpin endonuclease artemis (DCLRE1C). The assembly of the DNA-PK complex at DNA ends is also required for the NHEJ ligation step. Required to protect and align broken ends of DNA. May also act as a scaffold protein to aid the localization of DNA repair proteins to the site of damage. Found at the ends of chromosomes, suggesting a further role in the maintenance of telomeric stability and the prevention of chromosomal end fusion. Also involved in modulation of transcription. Recognizes the substrate consensus sequence [ST]-Q. Phosphorylates 'Ser-139' of histone variant H2AX/H2AFX, thereby regulating DNA damage response mechanism. Phosphorylates DCLRE1C, c-Abl/ABL1, histone H1, HSPCA, c-jun/JUN, p53/TP53, PARP1, POU2F1, DHX9, SRF, XRCC1, XRCC1, XRCC4, XRCC5, XRCC6, WRN, MYC and RFA2. Can phosphorylate C1D not only in the presence of linear DNA but also in the presence of supercoiled DNA. Ability to phosphorylate TP53/p53 in the presence of supercoiled DNA is dependent on C1D
Pre-mRNA-processing factor 19 (PRPF19, UniProt Q9UMS4), EC 6.3.2.-. Plays a role in DNA double-strand break (DSB) repair and pre-mRNA splicing reaction. Binds double-stranded DNA in a sequence-nonspecific manner. Acts as a structural component of the nuclear framework. May also serve as a support for spliceosome binding and activity. Essential for spliceosome assembly in a oligomerization-dependent manner and might also be important for spliceosome stability. May have E3 ubiquitin ligase activity. The PSO4 complex is required in the DNA interstrand cross-links (ICLs) repair process. Overexpression of PRPF19 might extend the cellular life span by increasing the resistance to stress or by improving the DNA repair capacity of the cells
Protein SCAF8 (SCAF8, UniProt Q9UPN6). May play a role in mRNA processing.
RNA-binding motif protein, X chromosome (RBMX, UniProt P38159). RNA-binding protein that plays several role in the regulation of pre- and post-transcriptional processes. Implicated in tissue-specific regulation of gene transcription and alternative splicing of several pre-mRNAs. Binds to and stimulates transcription from the tumor suppressor TXNIP gene promoter; may thus be involved in tumor suppression. When associated with SAFB, binds to and stimulates transcription from the SREBF1 promoter. Associates with nascent mRNAs transcribed by RNA polymerase II. Component of the supraspliceosome complex that regulates pre-mRNA alternative splice site selection. Can either activate or suppress exon inclusion; acts additively with TRA2B to promote exon 7 inclusion of the survival motor neuron SMN2. Represses the splicing of MAPT/Tau exon 10. Binds preferentially to single-stranded 5'-CC[A/C]-rich RNA sequence motifs localized in a single-stranded conformation; probably binds RNA as a homodimer. Binds non-specifically to pre-mRNAs. Plays also a role in the cytoplasmic TNFR1 trafficking pathways; promotes both the IL-1-beta-mediated inducible proteolytic cleavage of TNFR1 ectodomains and the release of TNFR1 exosome-like vesicles to the extracellular compartment.
Splicing factor 3B subunit 1 (SF3B1, UniProt O75533). Subunit of the splicing factor SF3B required for 'A' complex assembly formed by the stable binding of U2 snRNP to the branchpoint sequence (BPS) in pre-mRNA. Sequence independent binding of SF3A/SF3B complex upstream of the branch site is essential, it may anchor U2 snRNP to the pre-mRNA. May also be involved in the assembly of the 'E' complex. Belongs also to the minor U12-dependent spliceosome, which is involved in the splicing of rare class of nuclear pre-mRNA intron.
Splicing factor 3B subunit 2 (SF3B2, UniProt Q13435). Subunit of the splicing factor SF3B required for 'A' complex assembly formed by the stable binding of U2 snRNP to the branchpoint sequence (BPS) in pre-mRNA. Sequence independent binding of SF3A/SF3B complex upstream of the branch site is essential, it may anchor U2 snRNP to the pre-mRNA. May also be involved in the assembly of the 'E' complex. Belongs also to the minor U12-dependent spliceosome, which is involved in the splicing of rare class of nuclear pre-mRNA intron.
Splicing factor 3B subunit 4 (SF3B4, UniProt Q15427). Subunit of the splicing factor SF3B required for 'A' complex assembly formed by the stable binding of U2 snRNP to the branchpoint sequence (BPS) in pre-mRNA. Sequence independent binding of SF3A/SF3B complex upstream of the branch site is essential, it may anchor U2 snRNP to the pre-mRNA. May also be involved in the assembly of the 'E' complex. SF3B4 has been found in complex 'B' and 'C' as well. Belongs also to the minor U12-dependent spliceosome, which is involved in the splicing of rare class of nuclear pre-mRNA intron.
Protein SFI1 homolog (SFI1, UniProt A8K8P3). Plays a role in the dynamic structure of centrosome-associated contractile fibers via its interaction with CETN2.
Splicing factor, proline- and glutamine-rich (SFPQ, UniProt P23246). DNA- and RNA binding protein, involved in several nuclear processes. Essential pre-mRNA splicing factor required early in spliceosome formation and for splicing catalytic step II, probably as an heteromer with NONO. Binds to pre-mRNA in spliceosome C complex, and specifically binds to intronic polypyrimidine tracts. Interacts with U5 snRNA, probably by binding to a purine-rich sequence located on the 3' side of U5 snRNA stem 1b. May be involved in a pre-mRNA coupled splicing and polyadenylation process as component of a snRNP-free complex with SNRPA/U1A. The SFPQ-NONO heteromer associated with MATR3 may play a role in nuclear retention of defective RNAs. SFPQ may be involved in homologous DNA pairing; in vitro, promotes the invasion of ssDNA between a duplex DNA and produces a D-loop formation. The SFPQ-NONO heteromer may be involved in DNA unwinding by modulating the function of topoisomerase I/TOP1; in vitro, stimulates dissociation of TOP1 from DNA after cleavage and enhances its jumping between separate DNA helices. The SFPQ-NONO heteromer may be involved in DNA nonhomologous end joining (NHEJ) required for double-strand break repair and V(D)J recombination and may stabilize paired DNA ends; in vitro, the complex strongly stimulates DNA end joining, binds directly to the DNA substrates and cooperates with the Ku70/G22P1-Ku80/XRCC5 (Ku) dimer to establish a functional preligation complex. SFPQ is involved in transcriptional regulation. Transcriptional repression is probably mediated by an interaction of SFPQ with SIN3A and subsequent recruitment of histone deacetylases (HDACs). The SFPQ-NONO/SF-1 complex binds to the CYP17 promoter and regulates basal and cAMP- dependent transcriptional avtivity. SFPQ isoform Long binds to the DNA binding domains (DBD) of nuclear hormone receptors, like RXRA and probably THRA, and acts as transcriptional corepressor in absence of hormone ligands. Binds the DNA sequence 5'-CTGAGTC-3' in the insulin-like growth factor response element (IGFRE) and inhibits IGF-I-stimulated transcriptional activity
Serine/arginine-rich splicing factor 1 (SRSF1, UniProt Q07955). Plays a role in preventing exon skipping, ensuring the accuracy of splicing and regulating alternative splicing. Interacts with other spliceosomal components, via the RS domains, to form a bridge between the 5'- and 3'-splice site binding components, U1 snRNP and U2AF. Can stimulate binding of U1 snRNP to a 5'-splice site-containing pre-mRNA. Binds to purine-rich RNA sequences, either the octamer, 5'-RGAAGAAC-3' (r=A or G) or the decamers, AGGACAGAGC/AGGACGAAGC. Binds preferentially to the 5'-CGAGGCG-3' motif in vitro. Three copies of the octamer constitute a powerful splicing enhancer in vitro, the ASF/SF2 splicing enhancer (ASE) which can specifically activate ASE-dependent splicing. Isoform ASF-2 and isoform ASF-3 act as splicing repressors. May function as export adapter involved in mRNA nuclear export through the TAP/NXF1 pathway.
Serine/arginine-rich splicing factor 2 (SRSF2, UniProt Q01130). Necessary for the splicing of pre-mRNA. It is required for formation of the earliest ATP-dependent splicing complex and interacts with spliceosomal components bound to both the 5'- and 3'-splice sites during spliceosome assembly. It also is required for ATP-dependent interactions of both U1 and U2 snRNPs with pre-mRNA. Interacts with other spliceosomal components, via the RS domains, to form a bridge between the 5'- and 3'-splice site binding components, U1 snRNP and U2AF. Binds to purine-rich RNA sequences, either 5'-AGSAGAGTA-3' (S=C or G) or 5'-GTTCGAGTA-3'. Can bind to beta-globin mRNA and commit it to the splicing pathway. The phosphorylated form (by SRPK2) is required for cellular apoptosis in response to cisplatin treatment.
U1 small nuclear ribonucleoprotein A (SNRPA, UniProt P09012). Component of the spliceosomal U1 snRNP, which is essential for recognition of the pre-mRNA 5' splice-site and the subsequent assembly of the spliceosome. U1 snRNP is the first snRNP to interact with pre-mRNA. This interaction is required for the subsequent binding of U2 snRNP and the U4/U6/U5 tri-snRNP. SNRPA binds stem loop II of U1 snRNA. In a snRNP-free form (SF-A) may be involved in coupled pre-mRNA splicing and polyadenylation process. May bind preferentially to the 5'-UGCAC-3' motif on RNAs.
U2 small nuclear ribonucleoprotein A' (SNRPA1, UniProt P09661). This protein is associated with sn-RNP U2. It helps the A' protein to bind stem loop IV of U2 snRNA.
Small nuclear ribonucleoprotein Sm D1 (SNRPD1, UniProt P62314). Core component of the spliceosomal U1, U2, U4 and U5 small nuclear ribonucleoproteins (snRNPs), the building blocks of the spliceosome. Thereby, plays an important role in the splicing of cellular pre-mRNAs. Most spliceosomal snRNPs contain a common set of Sm proteins SNRPB, SNRPD1, SNRPD2, SNRPD3, SNRPE, SNRPF and SNRPG that assemble in an heptameric protein ring on the Sm site of the small nuclear RNA to form the core snRNP. May act as a charged protein scaffold to promote snRNP assembly or strengthen snRNP-snRNP interactions through nonspecific electrostatic contacts with RNA.
Small nuclear ribonucleoprotein Sm D2 (SNRPD2, UniProt P62316). Core component of the spliceosomal U1, U2, U4 and U5 small nuclear ribonucleoproteins (snRNPs), the building blocks of the spliceosome. Thereby, plays an important role in the splicing of cellular pre-mRNAs. Most spliceosomal snRNPs contain a common set of Sm proteins SNRPB, SNRPD1, SNRPD2, SNRPD3, SNRPE, SNRPF and SNRPG that assemble in an heptameric protein ring on the Sm site of the small nuclear RNA to form the core snRNP.
Small nuclear ribonucleoprotein Sm D3 (SNRPD3, UniProt P62318). Core component of the spliceosomal U1, U2, U4 and U5 small nuclear ribonucleoproteins (snRNPs), the building blocks of the spliceosome. Thereby, plays an important role in the splicing of cellular pre-mRNAs. Most spliceosomal snRNPs contain a common set of Sm proteins SNRPB, SNRPD1, SNRPD2, SNRPD3, SNRPE, SNRPF and SNRPG that assemble in an heptameric protein ring on the Sm site of the small nuclear RNA to form the core snRNP. As part of the U7 snRNP it is involved in histone 3'-end processing.
Serine/arginine repetitive matrix protein 1 (SRRM1, UniProt Q8IYB3). Part of pre- and post-splicing multiprotein mRNP complexes. Involved in numerous pre-mRNA processing events. Promotes constitutive and exonic splicing enhancer (ESE)-dependent splicing activation by bridging together sequence-specific (SR family proteins, SFRS4, SFRS5 and TRA2B/SFRS10) and basal snRNP (SNRP70 and SNRPA1) factors of the spliceosome. Stimulates mRNA 3'-end cleavage independently of the formation of an exon junction complex. Binds both pre-mRNA and spliced mRNA 20-25 nt upstream of exon-exon junctions. Binds RNA and DNA with low sequence specificity and has similar preference for either double- or single-stranded nucleic acid substrates.
Transcription factor 4 (TCF4, UniProt P15884). Transcription factor that binds to the immunoglobulin enchancer Mu-E5/KE5-motif. Involved in the initiation of neuronal differentiation. Activates transcription by binding to the E box (5'-CANNTG-3'). Binds to the E-box present in the somatostatin receptor 2 initiator element (SSTR2-INR) to activate transcription (By similarity). Preferentially binds to either 5'-ACANNTGT-3' or 5'-CCANNTGG-3'.
DNA topoisomerase 2-alpha (TOP2A, UniProt P11388), EC 5.99.1.3. Control of topological states of DNA by transient breakage and subsequent rejoining of DNA strands. Topoisomerase II makes double-strand breaks. Essential during mitosis and meiosis for proper segregation of daughter chromosomes. May play a role in regulating the period length of ARNTL/BMAL1 transcriptional oscillation (By similarity).